EC 1.14.15.21: zeaxanthin epoxidase (BRENDA) (part 2 of 2)

Esteban, R.; Olano, J.M.; Castresana, J.; Fernandez-Marin, B.; Hernandez, A.; Becerril, J.M.; Garcia-Plazaola, J.I. Distribution and evolutionary trends of photoprotective isoprenoids (xanthophylls and tocopherols) within the plant kingdom (2009), Physiol. Plant., 135, 379-389.
Organisms: Arabidopsis thaliana, Citrus unshiu, Solanum lycopersicum, Solanum tuberosum
Protein: ZEP (Q9FGC7) [Arabidopsis thaliana]; CitZEP (Q766F5), Cit-ZEP (Q8W3L2) [Citrus unshiu]; ZE (A5JV19), P93236 [Solanum lycopersicum]; A0N062, Q3HNF5 [Solanum tuberosum]
Function: physiological function (part of the xanthophyll biosynthetic pathway and the xanthophyll cycle) [Solanum lycopersicum, Arabidopsis thaliana, Solanum tuberosum, Citrus unshiu]
Expression: Polyphyletic analyses of the presence of photoprotective compounds and zeaxanthin epoxidase sequences across a wide representation of the plant kingdom reveals no correlation between the presence of lutein-epoxide and recurrent mutations in sequences, including the duplications. There is an evolutionary trend to increase the content of alpha-tocopherol and to decrease the total amount of violaxanthin-cycle pigments. [Citrus unshiu]; Polyphyletic analyses of the presence of photoprotective compounds and zeaxanthin epoxidase ZE sequences across a wide representation of the plant kingdom reveals no correlation between the presence of lutein-epoxide and recurrent mutations in ZE sequences, including the duplications. There is an evolutionary trend to increase the content of alpha-tocopherol and to decrease the total amount of violaxanthin-cycle pigments. [Solanum lycopersicum, Arabidopsis thaliana, Solanum tuberosum, Citrus unshiu]
Cloning: Polyphyletic analyses of the presence of photoprotective compounds and zeaxanthin epoxidase sequences across a wide representation of the plant kingdom reveals no correlation between the presence of lutein-epoxide and recurrent mutations in sequences, including the duplications. There is an evolutionary trend to increase the content of alpha-tocopherol and to decrease the total amount of violaxanthin-cycle pigments. [Citrus unshiu]; Polyphyletic analyses of the presence of photoprotective compounds and zeaxanthin epoxidase ZE sequences across a wide representation of the plant kingdom reveals no correlation between the presence of lutein-epoxide and recurrent mutations in ZE sequences, including the duplications. There is an evolutionary trend to increase the content of alpha-tocopherol and to decrease the total amount of violaxanthin-cycle pigments. [Solanum lycopersicum, Arabidopsis thaliana, Solanum tuberosum, Citrus unshiu]
Names used: zeaxanthin epoxidase [Solanum lycopersicum, Arabidopsis thaliana, Solanum tuberosum, Citrus unshiu]

Vallabhaneni, R.; Wurtzel, E.T. Timing and biosynthetic potential for carotenoid accumulation in genetically diverse germplasm of maize (2009), Plant Physiol., 150, 562-572.
Organisms: Zea mays
Protein: maize B73 inbred line
Substrates and products: antheraxanthin + 2 reduced ferredoxin [iron-sulfur] cluster + 2 H+ + O2 => violaxanthin + 2 oxidized ferredoxin [iron-sulfur] cluster + H2O; zeaxanthin + 2 reduced ferredoxin [iron-sulfur] cluster + 2 H+ + O2 => antheraxanthin + 2 oxidized ferredoxin [iron-sulfur] cluster + H2O
Expression: transcript level of ZEP2 of Zea mays increases in developing endosperm within 14 days after pollination and decreases afterwards, transcript level of ZEP1 of Zea mays remains low during developement of endosperm; transcript levels of ZEP1 and ZEP2 of Zea mays are highest in leaves, lower in roots and unfertilized ovules and lowest in endosperm and plant embryos; ZEP1 and ZEP2 of Zea mays transcript levels at 20 days after pollination show inverse correlation with seed zeaxanthin levels
Source tissue: embryo; endosperm (developing endosperm); leaf; plant ovule (unfertilized ovule); root
Names used: zeaxanthin epoxidase; ZEP; ZEP1 (two ZEP genes are found in maize compared with only one in rice and sorghum); ZEP2 (two ZEP genes are found in maize compared with only one in rice and sorghum)

Coesel, S.; Obornik, M.; Varela, J.; Falciatore, A.; Bowler, C. Evolutionary origins and functions of the carotenoid biosynthetic pathway in marine diatoms (2008), PLoS ONE, 3, e2896.
Organisms: Phaeodactylum tricornutum
Protein: ZEP2 (B7FQV6), ZEP3 (B7FUR7), ZEP1 (B7FYW4) (ZEP2 (B7FQV6): Phaeodactylum tricornutum genome contains three copys of ZEP. As compared to the plant ZEPs, the amino acid region covering lipocalin motif I is considerably larger in the diatom ZEP1 and ZEP2 proteins, but not in PtZEP3 and the motif I consensus sequence is not conserved in any of the diatom ZEPs; ZEP3 (B7FUR7): Phaeodactylum tricornutum genome contains three copys of ZEP. As compared to the plant ZEPs, the amino acid region covering lipocalin motif I is considerably larger in the diatom ZEP1 and ZEP2 proteins, but not in PtZEP3 and the motif I consensus sequence is not conserved in any of the diatom ZEPs; ZEP1 (B7FYW4): Phaeodactylum tricornutum genome contains three copys of ZEP. As compared to the plant ZEPs, the amino acid region covering lipocalin motif I is considerably larger in the diatom ZEP1 and ZEP2 proteins, but not in PtZEP3 and the motif I consensus sequence is not conserved in any of the diatom ZEPs)
Substrates and products: antheraxanthin + 2 reduced ferredoxin [iron-sulfur] cluster + 2 H+ + O2 => violaxanthin + 2 oxidized ferredoxin [iron-sulfur] cluster + H2O; zeaxanthin + 2 reduced ferredoxin [iron-sulfur] cluster + 2 H+ + O2 => antheraxanthin + 2 oxidized ferredoxin [iron-sulfur] cluster + H2O
Expression: up-regulated (white and blue light increase mRNA levels of ZEP1, ZEP2 and ZEP3 1 to 8 hours after lights on, red light slightly upregulates transcription of ZEP2 gene, but has no effect on ZEP1 and ZEP3)
Localisation: thylakoid (stromal site)
Names used: TpZEP1; TpZEP2; TpZEP3; zeaxanthin epoxidase; ZEP

Schaller, S.; Wilhelm, C.; Strzalka, K.; Goss, R. Investigating the interaction between the violaxanthin cycle enzyme zeaxanthin epoxidase and the thylakoid membrane (2012), J. Photochem. Photobiol. B Biol., 114, 119-125.
Organisms: Spinacia oleracea
Natural substrates and products: antheraxanthin + 2 reduced ferredoxin [iron-sulfur] cluster + 2 H+ + O2 -> violaxanthin + 2 oxidized ferredoxin [iron-sulfur] cluster + H2O; zeaxanthin + 2 reduced ferredoxin [iron-sulfur] cluster + 2 H+ + O2 -> antheraxanthin + 2 oxidized ferredoxin [iron-sulfur] cluster + H2O
Cofactors: FAD; NADH
Inhibitors (-): NaBr (there is a decrease of enzyme activity to 21% of the activity of control thylakoids when incubated once with 2 M NaBr. A second treatment with 2 M NaBr leads to an almost complete inhibition of enzyme activity); octylglucoside (complete inhibition at 30 mM)
Localisation: thylakoid membrane
Thermal stability: 4 °C (there is a slight increase of the enzyme activity after the treatment with freeze-thaw cycles at pH 7.5, while thylakoids frozen and thawed a pH 5.2 show a slight reduction of the enzyme activity)
Stability: there is a slight increase of the enzyme activity after the treatment with freeze-thaw cycles at pH 7.5, while thylakoids frozen and thawed a pH 5.2 show a slight reduction of the enzyme activity
Names used: ZEP

Eilers, U.; Dietzel, L.; Breitenbach, J.; Buechel, C.; Sandmann, G. Identification of genes coding for functional zeaxanthin epoxidases in the diatom Phaeodactylum tricornutum (2016), J. Plant Physiol., 192, 64-70.
Organisms: Phaeodactylum tricornutum, Phaeodactylum tricornutum CCAP 1055/1
Protein: ZEP2 (B7FQV6), ZEP3 (B7FUR7) [Phaeodactylum tricornutum, Phaeodactylum tricornutum CCAP 1055/1]
Substrates and products: lutein + 2 reduced ferredoxin [iron-sulfur] cluster + 2 H+ + O2 -> lutein-5,6-epoxide + 2 oxidized ferredoxin [iron-sulfur] cluster + H2O [Phaeodactylum tricornutum, Phaeodactylum tricornutum CCAP 1055/1]; zeaxanthin + 4 reduced ferredoxin [iron-sulfur] cluster + 4 H+ + 2 O2 -> violaxanthin + 4 oxidized ferredoxin [iron-sulfur] cluster + 2 H2O (product: overall reaction) [Phaeodactylum tricornutum, Phaeodactylum tricornutum CCAP 1055/1]
Function: physiological function (gene ZEP2 is able to restore zeaxanthin epoxidation and a functional xanthophyll cycle when expressed in an Arabidopsis thaliana ZEP2 mutant) [Phaeodactylum tricornutum]; physiological function (gene ZEP3 is able to restore zeaxanthin epoxidation and a functional xanthophyll cycle when expressed in an Arabidopsis thaliana ZEP3 mutant) [Phaeodactylum tricornutum]
Names used: ZEP2 [Phaeodactylum tricornutum]; ZEP3 [Phaeodactylum tricornutum]

Zhao, S.; Tuan, P.; Kim, J.; Park, W.; Kim, Y.; Arasu, M.; Al-Dhabi, N.; Yang, J.; Li, C.; Park, S. Molecular characterization of carotenoid biosynthetic genes and carotenoid accumulation in Lycium chinense (2014), Molecules, 19, 11250-11262.
Organisms: Lycium chinense
Protein: ZEP (V9ZCX1)
Source tissue: flower weak but constitutive expression; fruit red fruits, weak but constitutive expression, total carotenoid content is high in both the leaves and red fruits; leaf strong and constitutive expression, total carotenoid content is high in both the leaves and red fruits
Names used: ZEP

Schwarz, N.; Armbruster, U.; Iven, T.; Brueckle, L.; Melzer, M.; Feussner, I.; Jahns, P. Tissue-specific accumulation and regulation of zeaxanthin epoxidase in Arabidopsis reflect the multiple functions of the enzyme in plastids (2015), Plant Cell Physiol., 56, 346-357.
Organisms: Arabidopsis thaliana
Protein: ZEP (Q9FGC7)
Expression: down-regulated (drought stress leads to a degradation of ZEP in leaves); light stress affects neither the accumulation nor the relative distribution of ZEP in chloroplasts; up-regulated (drought stress leads to an increase of ZEP in roots)
Localisation: chloroplast (localized predominantly in the thylakoid membrane and stroma, while only a small fraction is bound by the envelope membrane); plastid
Source tissue: leaf (highest levels of ZEP protein in leaf chloroplasts and root plastids); the ZEP protein is detected in all plant tissues (except flowers) concomitant with xanthophylls; root (highest levels of ZEP protein in leaf chloroplasts and root plastids)

Zhang, Z.; Wang, Y.; Chang, L.; Zhang, T.; An, J.; Liu, Y.; Cao, Y.; Zhao, X.; Sha, X.; Hu, T.; Yang, P. MsZEP, a novel zeaxanthin epoxidase gene from alfalfa (Medicago sativa), confers drought and salt tolerance in transgenic tobacco (2016), Plant Cell Rep., 35, 439-453.
Organisms: Medicago sativa
Protein: A0A089GI24
Function: physiological function (heterologous expression in Nicotiana tabacum confers tolerance to drought and salt stress)
Expression: down-regulated (expression decreases in shoots under drought, cold, heat and abscisic acid treatment); up-regulated (nodules can upregulate the ZEP expression under non-stressful conditions and in the earlier stage of different abiotic stress)
Localisation: chloroplast
Source tissue: leaf (high expression); root; stem (high expression)
Subunits: x * 72970, calculated
Molecular weight: 72970 Da
pI: 8.6 (calculated)
Cloning: expression in Nicotiana tabacum

Gonzalez-Jorge, S.; Mehrshahi, P.; Magallanes-Lundback, M.; Lipka, A.E.; Angelovici, R.; Gore, M.A.; DellaPenna, D. ZEAXANTHIN EPOXIDASE activity potentiates carotenoid degradation in maturing seed (2016), Plant Physiol., 171, 1837-1851.
Organisms: Arabidopsis thaliana
Protein: ZEP (Q9FGC7)
Function: physiological function (zeaxanthin oxidase is the major contributor to carotenoid composition, with mutants lacking ZEP activity showing a 6fold increase in total seed carotenoids relative to the wild type. Natural variation in ZEP gene expression during seed development is the underlying mechanism for fine-tuning carotenoid composition, stability, and ultimately content in Arabidopsis seed. ZEP acts as an upstream control point of carotenoid homeostasis, with ZEP-mediated epoxidation targeting carotenoids for degradation by carotenoid clevage dioxygenase enzymes)
Expression: ZEP is differentially expressed in a haplotype-specific fashion during late seed development
Source tissue: seed
Names used: At5g67030

Gholampour, H.; Ghayeb Zamharir, M.; Karimi, J.; Farrokhi, N.; Alizadeh, A.; Taheri, P. Identification of genes expressed differentially in grapefruit infected with Candidatus liberibacter asiaticus in the late stage of disease (2014), J. Phytopathol., 162, 811-819 .
Organisms: Citrus x paradisi
Expression: the gene is upregulated during infection by Candidatus Leiberibacter asiaticus (up-regulated)